Organism: Homo sapiens
Source: UniProt_location, locational category of intercellular communication

Members (3859):
NOX3, NOX4, NOX5, NOXA1, NOXO1, NPBWR1, NPBWR2, NPC1L1, NPFFR1, NPFFR2, NPHS1, NPHS2, NPR2, NPR3, NPSR1, NPTN, NPY1R, NPY2R, NPY4R, NPY4R2, NPY5R, NRAC, NRAS, NRCAM, NRN1, NRN1L, NRP1, NRROS, NSMF, NT5E, NTM, NTNG1, NTNG2, NTRK1, NTRK2, NTSR1, NTSR2, NUMA1, NUMB, OCLN, OLR1, OMG, OPALIN, OPCML, OPN1MW, OPN1MW2, OPN1MW3, OPN1SW, OPN3, OPN4
OPN5, OPRD1, OPRK1, OPRL1, OPRM1, OR10A2, OR10A3, OR10A4, OR10A5, OR10A6, OR10A7, OR10AC1, OR10AD1, OR10AG1, OR10C1, OR10D3, OR10D4P, OR10G2, OR10G3, OR10G4, OR10G6, OR10G7, OR10G8, OR10G9, OR10H1, OR10H2, OR10H3, OR10H4, OR10H5, OR10J1, OR10J3, OR10J4, OR10J5, OR10J6P, OR10K1, OR10K2, OR10P1, OR10Q1, OR10R2, OR10S1, OR10T2, OR10V1, OR10W1, OR10X1, OR10Z1, OR11A1, OR11G2, OR11H1, OR11H12, OR11H2
OR11H4, OR11H6, OR11H7, OR11L1, OR12D1, OR12D2, OR12D3, OR13A1, OR13C2, OR13C3, OR13C4, OR13C5, OR13C6P, OR13C7, OR13C8, OR13C9, OR13D1, OR13F1, OR13G1, OR13H1, OR13J1, OR14A16, OR14A2, OR14C36, OR14I1, OR14J1, OR14K1, OR14L1, OR1A1, OR1A2, OR1B1, OR1C1, OR1D2, OR1D4, OR1D5, OR1E1, OR1E2, OR1E3, OR1F1, OR1F12P, OR1F2P, OR1G1, OR1I1, OR1J1, OR1J2, OR1J4, OR1K1, OR1L1, OR1L3, OR1L4
OR1L6, OR1L8, OR1M1, OR1N1, OR1P1, OR1Q1, OR1S1, OR1S2, OR2A1, OR2A12, OR2A14, OR2A2, OR2A25, OR2A4, OR2A5, OR2A7, OR2AE1, OR2AG1, OR2AG2, OR2AJ1, OR2AK2, OR2AP1, OR2AT4, OR2B11, OR2B2, OR2B3, OR2B6, OR2B8, OR2C1, OR2C3, OR2D2, OR2D3, OR2F1, OR2F2, OR2G2, OR2G3, OR2G6, OR2H1, OR2H2, OR2I1, OR2J1, OR2J2, OR2J3, OR2K2, OR2L13, OR2L2, OR2L3, OR2L5, OR2L8, OR2M2
OR2M3, OR2M4, OR2M5, OR2M7, OR2S2, OR2T1, OR2T10, OR2T11, OR2T12, OR2T2, OR2T27, OR2T29, OR2T3, OR2T33, OR2T34, OR2T35, OR2T4, OR2T5, OR2T6, OR2T7, OR2T8, OR2V1, OR2V2, OR2W1, OR2W3, OR2W5P, OR2W6P, OR2Y1, OR2Z1, OR3A1, OR3A2, OR3A3, OR3A4P, OR4A15, OR4A16, OR4A47, OR4A4P, OR4A5, OR4A8, OR4B1, OR4C11, OR4C12, OR4C13, OR4C15, OR4C16, OR4C3, OR4C45, OR4C46, OR4C5, OR4C6
OR4D1, OR4D10, OR4D11, OR4D2, OR4D5, OR4D6, OR4D9, OR4E1, OR4E2, OR4F15, OR4F17, OR4F21, OR4F3, OR4F4, OR4F5, OR4F6, OR4K1, OR4K13, OR4K14, OR4K15, OR4K17, OR4K2, OR4K3, OR4K5, OR4L1, OR4M1, OR4M2, OR4N2, OR4N4, OR4N5, OR4P4, OR4Q2, OR4Q3, OR4S1, OR4S2, OR4X1, OR4X2, OR51A2, OR51A4, OR51A7, OR51B2, OR51B4, OR51B5, OR51B6, OR51D1, OR51E1, OR51E2, OR51F1, OR51F2, OR51G1
OR51G2, OR51H1, OR51I1, OR51I2, OR51J1, OR51L1, OR51M1, OR51Q1, OR51S1, OR51T1, OR51V1, OR52A1, OR52A4P, OR52A5, OR52B2, OR52B4, OR52B6, OR52D1, OR52E1, OR52E2, OR52E4, OR52E5, OR52E6, OR52I1, OR52I2, OR52J3, OR52K1, OR52K2, OR52L1, OR52L2P, OR52M1, OR52N1, OR52N2, OR52N4, OR52N5, OR52P1, OR52R1, OR52W1, OR52Z1P, OR56A1, OR56A3, OR56A4, OR56A5, OR56B1, OR56B2, OR56B4, OR5A1, OR5A2, OR5AC1, OR5AC2
OR5AK2, OR5AK3P, OR5AL1, OR5AN1, OR5AP2, OR5AR1, OR5AS1, OR5AU1, OR5B12, OR5B17, OR5B2, OR5B21, OR5B3, OR5BS1, OR5C1, OR5D13, OR5D14, OR5D16, OR5D18, OR5F1, OR5G3, OR5H1, OR5H14, OR5H15, OR5H2, OR5H6, OR5H8, OR5I1, OR5J2, OR5K1, OR5K2, OR5K3, OR5K4, OR5L1, OR5L2, OR5M1, OR5M10, OR5M11, OR5M3, OR5M8, OR5M9, OR5P2, OR5P3, OR5T1, OR5T2, OR5T3, OR5V1, OR5W2, OR6A2, OR6B1
OR6B2, OR6B3, OR6C1, OR6C2, OR6C3, OR6C4, OR6C6, OR6C65, OR6C68, OR6C70, OR6C74, OR6C75, OR6C76, OR6F1, OR6J1, OR6K2, OR6K3, OR6K6, OR6M1, OR6N1, OR6N2, OR6P1, OR6Q1, OR6S1, OR6T1, OR6V1, OR6X1, OR6Y1, OR7A10, OR7A17, OR7A2P, OR7A5, OR7C1, OR7C2, OR7D2, OR7D4, OR7E24, OR7G1, OR7G2, OR7G3, OR8A1, OR8B12, OR8B2, OR8B3, OR8B4, OR8B8, OR8D1, OR8D2, OR8D4, OR8G1
OR8G2P, OR8G3, OR8G5, OR8H1, OR8H2, OR8H3, OR8I2, OR8J1, OR8J3, OR8K1, OR8K3, OR8K5, OR8S1, OR8U1, OR8U3, OR8U8, OR8U9, OR9A1P, OR9A2, OR9A4, OR9G1, OR9G4, OR9G9, OR9H1, OR9I1, OR9K2, OR9Q1, OR9Q2, ORAI1, ORAI2, ORAI3, OSBPL2, OSBPL3, OSBPL6, OSBPL7, OSCAR, OSCP1, OTOA, OTOF, OTOG, OTOP1, OTOP2, OTOP3, OXGR1, OXTR, P2RX1, P2RX2, P2RX3, P2RX4, P2RX5
P2RX6, P2RX7, P2RY1, P2RY10, P2RY11, P2RY12, P2RY13, P2RY14, P2RY2, P2RY4, P2RY6, P2RY8, P4HB, PACC1, PACSIN1, PACSIN2, PACSIN3, PAG1, PAK1, PALM, PALM2AKAP2, PALM3, PALS1, PANX1, PANX2, PANX3, PAQR5, PAQR6, PAQR7, PAQR8, PAQR9, PARD3, PARD6A, PARD6B, PARD6G, PARK7, PARM1, PARVA, PARVB, PARVG, PATJ, PCDH1, PCDH10, PCDH11X, PCDH11Y, PCDH12, PCDH15, PCDH17, PCDH18, PCDH19
PCDH20, PCDH7, PCDH8, PCDH9, PCDHA1, PCDHA10, PCDHA11, PCDHA12, PCDHA13, PCDHA2, PCDHA3, PCDHA4, PCDHA5, PCDHA6, PCDHA7, PCDHA8, PCDHA9, PCDHAC1, PCDHAC2, PCDHB1, PCDHB10, PCDHB11, PCDHB12, PCDHB13, PCDHB14, PCDHB15, PCDHB18P, PCDHB2, PCDHB3, PCDHB4, PCDHB5, PCDHB6, PCDHB7, PCDHB8, PCDHB9, PCDHGA1, PCDHGA10, PCDHGA11, PCDHGA12, PCDHGA2, PCDHGA3, PCDHGA4, PCDHGA5, PCDHGA6, PCDHGA7, PCDHGA8, PCDHGA9, PCDHGB1, PCDHGB2, PCDHGB3
PCDHGB4, PCDHGB5, PCDHGB6, PCDHGB7, PCDHGC3, PCDHGC4, PCDHGC5, PDCD1, PDCD10, PDCD1LG2, PDE2A, PDE4B, PDE4D, PDE6A, PDE6C, PDE9A, PDGFC, PDGFRA, PDGFRB, PDIA6, PDPK1, PDPN, PDXP, PDZD11, PDZK1, PDZK1IP1, PEAR1, PECAM1, PERP, PGAP6, PGCKA1, PGM5, PHB1, PHB2, PHEX, PHKA1, PHKA2, PHKB, PI4K2A, PI4K2B, PI4KA, PICALM, PIEZO1, PIEZO2, PIGR, PIK3AP1, PIK3C2A, PIK3C2B, PIK3CG, PIK3IP1
PIK3R5, PIK3R6, PILRA, PIM1, PIP4K2A, PIP4K2B, PIP4P1, PIP4P2, PIP5K1A, PIP5K1B, PIP5K1C, PJA2, PKD1, PKD1L3, PKD2, PKD2L1, PKDREJ, PKHD1, PKN1, PKP1, PKP3, PKP4, PLA2G2A, PLA2G2F, PLA2G3, PLA2G4C, PLA2G4E, PLA2G4F, PLA2G5, PLA2G6, PLA2R1, PLAAT3, PLAUR, PLB1, PLCB4, PLCE1, PLCH2, PLD2, PLEKHA1, PLEKHA2, PLEKHG4B, PLEKHG5, PLEKHH2, PLEKHM3, PLEKHN1, PLEKHO1, PLET1, PLGRKT, PLIN4, PLLP
PLP1, PLPP1, PLPP2, PLPP3, PLPP5, PLPPR1, PLPPR5, PLSCR1, PLSCR4, PLVAP, PLXDC1, PLXNA1, PLXNA2, PLXNA3, PLXNA4, PLXNB1, PLXNB2, PLXNB3, PLXND1, PMP22, PNKD, PNPLA2, PODXL, POPDC1, POPDC2, POTED, PPIP5K1, PPL, PPP1R16A, PPP1R16B, PPP1R9B, PPP2R1A, PPP3CA, PPP3R1, PPP5C, PRAME, PREX1, PRF1, PRICKLE3, PRIMA1, PRKACA, PRKACB, PRKAR1A, PRKAR1B, PRKAR2A, PRKAR2B, PRKCA, PRKCD, PRKCE, PRKCG
PRKCQ, PRKD1, PRKD2, PRKG2, PRLHR, PRMT8, PRND, PRNP, PROKR1, PROKR2, PROM1, PROM2, PRR7, PRRG2, PRRG4, PRRT1, PRRT2, PRSS21, PRSS41, PRSS42P, PRSS55, PRSS8, PRTN3, PRX, PSCA, PSD, PSD2, PSD3, PSD4, PSEN1, PSENEN, PSKH1, PSTPIP1, PTAFR, PTCH1, PTCHD1, PTCRA, PTGDR, PTGDR2, PTGER1, PTGER2, PTGER3, PTGER4, PTGFR, PTGIR, PTH1R, PTH2R, PTK2, PTK2B, PTOV1
PTP4A1, PTP4A2, PTP4A3, PTPN3, PTPN4, PTPRA, PTPRC, PTPRE, PTPRH, PTPRJ, PTPRK, PTPRM, PTPRN, PTPRQ, PTPRR, PTPRS, PTPRU, PTPRZ1, PVR, PVRIG, PXDNL, PXK, QRFPR, QRICH1, QSOX2, RAB11A, RAB11FIP2, RAB13, RAB15, RAB18, RAB19, RAB22A, RAB23, RAB25, RAB28, RAB29, RAB2B, RAB33A, RAB35, RAB38, RAB39A, RAB39B, RAB3A, RAB3B, RAB3C, RAB3D, RAB40A, RAB40B, RAB40C, RAB44
RAB4B, RAB5A, RAB5B, RAB5C, RAB8A, RAB8B, RAB9A, RAB9B, RABAC1, RAC1, RAC3, RACGAP1, RACK1, RAET1G, RAET1L, RAF1, RALA, RALB, RALBP1, RALGPS1, RALGPS2, RAMP1, RAMP2, RAMP3, RANBP9, RANGRF, RAP1A, RAP1B, RAP1BL, RAPGEF2, RAPGEF6, RAPH1, RAPSN, RASA3, RASA4, RASA4B, RASD1, RASD2, RASGRF2, RASGRP1, RASGRP2, RASGRP4, RASL10A, RASL10B, RBSN, RCC2, RDX, RECK, RELL1, RELL2
RELT, REM2, RET, RFFL, RFTN1, RFTN2, RGMA, RGMB, RGS1, RGS14, RGS2, RGS3, RGS6, RGS7, RGS7BP, RGS8, RHBDF2, RHBG, RHCG, RHD, RHEX, RHOA, RHOB, RHOC, RHOD, RHOF, RHOG, RHOH, RHOJ, RHOQ, RHOU, RHOV, RICTOR, RIMBP2, RIMS1, RIMS2, RIPK1, RIPK2, RIPOR2, RIT1, RIT2, RND1, RNF144A, RNF167, RNF34, RNF43, RNF5, ROBO1, ROCK1, ROCK2
ROR2, ROS1, RP2, RPE65, RPSA, RPSA2, RRAD, RRAS, RRAS2, RS1, RSC1A1, RTBDN, RTL8C, RTN2, RTN4, RTN4R, RTN4RL1, RTN4RL2, RTP1, RTP2, RUSC2, RXFP1, RXFP2, RXFP3, RXFP4, S100A12, S100A6, S100A8, S100A9, S1PR1, S1PR2, S1PR3, S1PR4, S1PR5, SAPCD2, SCAMP5, SCARA5, SCARB1, SCIMP, SCN10A, SCN11A, SCN1A, SCN1B, SCN2A, SCN2B, SCN3A, SCN3B, SCN4A, SCN4B, SCN5A
SCN7A, SCN8A, SCN9A, SCNN1A, SCNN1B, SCNN1D, SCNN1G, SCRIB, SCTR, SCUBE1, SDC3, SDCBP, SDCBP2, SDF4, SDK1, SDK2, SECTM1, SELE, SELENOK, SELL, SELP, SEMA4A, SEMA4D, SEMA4F, SEMA4G, SEMA6A, SEMA6B, SEMA6C, SEMA6D, SEMA7A, SEPHS1, SERINC2, SERINC3, SERINC5, SEZ6, SEZ6L2, SGCA, SGCB, SGCD, SGCE, SGCG, SGCZ, SGK1, SGMS2, SGPP1, SH2B2, SH2D3C, SH3BGRL, SHANK2, SHB
SHROOM2, SHROOM3, SI, SIDT2, SIGLEC1, SIGLEC10, SIGLEC14, SIGLEC6, SIGMAR1, SIPA1L3, SIRPB1, SIT1, SKAP1, SLA2, SLAMF1, SLAMF6, SLC10A1, SLC10A4, SLC10A7, SLC11A2, SLC12A1, SLC12A2, SLC12A3, SLC12A4, SLC12A5, SLC12A6, SLC12A7, SLC12A9, SLC13A1, SLC13A2, SLC13A3, SLC13A5, SLC14A1, SLC14A2, SLC15A1, SLC15A2, SLC16A1, SLC16A10, SLC16A11, SLC16A12, SLC16A13, SLC16A14, SLC16A2, SLC16A3, SLC16A4, SLC16A5, SLC16A6, SLC16A7, SLC16A8, SLC16A9
SLC17A1, SLC17A2, SLC17A3, SLC17A4, SLC17A5, SLC17A6, SLC17A7, SLC17A8, SLC19A1, SLC19A2, SLC1A1, SLC1A2, SLC1A3, SLC1A5, SLC1A6, SLC20A1, SLC20A2, SLC22A1, SLC22A11, SLC22A12, SLC22A13, SLC22A15, SLC22A16, SLC22A17, SLC22A2, SLC22A24, SLC22A3, SLC22A4, SLC22A5, SLC22A6, SLC22A7, SLC22A8, SLC22A9, SLC23A1, SLC23A2, SLC24A1, SLC24A2, SLC24A3, SLC24A4, SLC26A1, SLC26A11, SLC26A2, SLC26A3, SLC26A4, SLC26A5, SLC26A6, SLC26A7, SLC26A9, SLC27A1, SLC27A2
SLC27A5, SLC27A6, SLC28A1, SLC28A2, SLC28A3, SLC29A1, SLC29A2, SLC29A3, SLC29A4, SLC2A1, SLC2A11, SLC2A12, SLC2A13, SLC2A14, SLC2A2, SLC2A3, SLC2A4, SLC2A5, SLC2A7, SLC2A8, SLC2A9, SLC30A1, SLC30A10, SLC30A8, SLC31A1, SLC34A1, SLC34A2, SLC34A3, SLC35G1, SLC35G2, SLC36A1, SLC36A2, SLC38A1, SLC38A2, SLC38A3, SLC38A4, SLC38A5, SLC38A6, SLC39A1, SLC39A10, SLC39A11, SLC39A14, SLC39A2, SLC39A3, SLC39A4, SLC39A5, SLC39A6, SLC39A8, SLC39A9, SLC3A1
SLC3A2, SLC40A1, SLC41A1, SLC41A2, SLC43A1, SLC43A2, SLC43A3, SLC44A1, SLC44A2, SLC44A4, SLC44A5, SLC46A1, SLC46A2, SLC47A1, SLC47A2, SLC4A1, SLC4A10, SLC4A11, SLC4A2, SLC4A3, SLC4A4, SLC4A5, SLC4A7, SLC4A8, SLC4A9, SLC50A1, SLC51A, SLC51B, SLC52A1, SLC52A2, SLC52A3, SLC5A1, SLC5A10, SLC5A11, SLC5A12, SLC5A2, SLC5A3, SLC5A4, SLC5A5, SLC5A6, SLC5A8, SLC5A9, SLC67A1, SLC6A1, SLC6A11, SLC6A12, SLC6A13, SLC6A14, SLC6A19, SLC6A2
SLC6A20, SLC6A3, SLC6A4, SLC6A5, SLC6A6, SLC6A8, SLC6A9, SLC7A1, SLC7A10, SLC7A11, SLC7A13, SLC7A2, SLC7A3, SLC7A5, SLC7A6, SLC7A7, SLC7A8, SLC7A9, SLC8A1, SLC8A2, SLC8A3, SLC9A1, SLC9A2, SLC9A3, SLC9A4, SLC9A5, SLC9A6, SLC9A7, SLC9A8, SLC9A9, SLC9B2, SLCO1A2, SLCO1B1, SLCO1B3, SLCO1B3-SLCO1B7, SLCO1B7, SLCO1C1, SLCO2A1, SLCO2B1, SLCO3A1, SLCO4A1, SLCO4C1, SLCO5A1, SLCO6A1, SLITRK2, SLITRK4, SLITRK6, SLMAP, SMAGP, SMAP1
SMIM1, SMIM23, SMIM43, SMIM9, SMO, SMPD2, SMPD3, SMPD4, SMPDL3B, SMURF1, SMURF2, SNAP23, SNAP25, SNAP91, SNTA1, SNTB1, SNTG2, SNX11, SNX18, SNX20, SNX5, SNX9, SOCS7, SORBS1, SORBS2, SORCS2, SORCS3, SORL1, SORT1, SPACA4, SPAM1, SPEF1, SPHK1, SPINT1, SPINT2, SPIRE1, SPIRE2, SPNS2, SPPL2B, SPRED1, SPRED2, SPRED3, SPRN, SPTBN1, SRC, SRGAP2, SSPN, SSTR1, SSTR2, SSTR3
SSTR4, SSTR5, ST8SIA2, STAB2, STAC, STAC2, STAC3, STBD1, STEAP1, STEAP2, STEAP4, STIM1, STING1, STK10, STK17B, STK32A, STOM, STOML1, STOML2, STOML3, STRA6, STX19, STX1A, STX3, STX4, STXBP3, STXBP5, STXBP5L, SUCNR1, SUMO1, SUSD2, SUSD3, SVIL, SVIP, SWAP70, SYK, SYMPK, SYNDIG1, SYNE2, SYNJ2, SYT15, SYT3, SYT7, SYT8, SYTL1, SYTL2, SYTL4, TAAR1, TAAR2, TAAR3P
TAAR5, TAAR6, TAAR8, TAAR9, TACR1, TACR2, TACR3, TAMALIN, TAOK3, TAPBPL, TARM1, TAS1R1, TAS1R2, TAS1R3, TAS2R16, TAS2R2, TAX1BP3, TBC1D10B, TBC1D24, TBC1D3, TBC1D30, TBC1D3B, TBC1D3C, TBC1D3D, TBC1D3E, TBC1D3F, TBC1D3G, TBC1D3H, TBC1D3I, TBC1D3K, TBC1D3L, TBCD, TBXA2R, TCAF1, TCAF2, TCHP, TEC, TECTA, TECTB, TEK, TENM1, TENM2, TENM3, TENM4, TESC, TEX101, TFR2, TFRC, TGFA, TGFBR1
TGFBR2, TGFBR3, TGFBR3L, TGM2, TGOLN2, THEM4, THSD7A, THY1, TIAM1, TICAM2, TIE1, TIGIT, TIMD4, TIRAP, TJAP1, TJP1, TJP2, TJP3, TLCD1, TLCD2, TLCD3A, TLN2, TLR1, TLR4, TLR5, TLR6, TM4SF5, TM7SF3, TMC1, TMC2, TMED1, TMED10, TMEFF1, TMEM100, TMEM102, TMEM106A, TMEM106B, TMEM114, TMEM117, TMEM119, TMEM120A, TMEM127, TMEM131L, TMEM147, TMEM150A, TMEM150B, TMEM150C, TMEM161B, TMEM163, TMEM170B
TMEM174, TMEM182, TMEM184A, TMEM198, TMEM204, TMEM219, TMEM233, TMEM240, TMEM25, TMEM266, TMEM268, TMEM30A, TMEM30B, TMEM43, TMEM59, TMEM63A, TMEM63B, TMEM63C, TMEM65, TMEM67, TMEM81, TMEM87A, TMEM88, TMEM8B, TMEM98, TMIGD1, TMIGD2, TMPRSS11B, TMPRSS11D, TMPRSS11E, TMPRSS12, TMPRSS13, TMPRSS2, TMPRSS4, TMPRSS5, TMPRSS6, TMPRSS7, TMPRSS9, TNF, TNFAIP8L3, TNFRSF10A, TNFRSF10C, TNFRSF11A, TNFRSF14, TNFRSF17, TNFRSF18, TNFRSF1A, TNFRSF1B, TNFRSF21, TNFRSF25
TNFRSF8, TNFRSF9, TNFSF10, TNFSF11, TNFSF12, TNFSF13B, TNFSF18, TNK2, TNS2, TP53I13, TPBG, TRA, TRABD2A, TRABD2B, TRAC, TRAF3IP3, TRAF4, TRAJ3, TRAJ31, TRAJ42, TRARG1, TRAT1, TRAV1-1, TRAV1-2, TRAV10, TRAV12-1, TRAV12-2, TRAV12-3, TRAV13-1, TRAV13-2, TRAV14DV4, TRAV16, TRAV17, TRAV18, TRAV19, TRAV2, TRAV20, TRAV21, TRAV22, TRAV23DV6, TRAV24, TRAV25, TRAV26-1, TRAV26-2, TRAV27, TRAV29DV5, TRAV3, TRAV30, TRAV34, TRAV35
TRAV36DV7, TRAV38-1, TRAV38-2DV8, TRAV39, TRAV4, TRAV40, TRAV41, TRAV5, TRAV6, TRAV7, TRAV8-1, TRAV8-2, TRAV8-3, TRAV8-4, TRAV8-6, TRAV9-1, TRAV9-2, TRB, TRBC1, TRBC2, TRBD1, TRBJ1-1, TRBJ1-2, TRBJ1-3, TRBJ1-4, TRBJ1-5, TRBJ1-6, TRBJ2-1, TRBJ2-2, TRBJ2-3, TRBJ2-4, TRBJ2-5, TRBJ2-6, TRBJ2-7, TRBV10-1, TRBV10-2, TRBV10-3, TRBV11-1, TRBV11-2, TRBV11-3, TRBV12-3, TRBV12-4, TRBV12-5, TRBV13, TRBV14, TRBV16, TRBV17, TRBV18, TRBV19, TRBV2
TRBV20-1, TRBV23-1, TRBV24-1, TRBV25-1, TRBV27, TRBV28, TRBV29-1, TRBV3-1, TRBV30, TRBV4-1, TRBV4-2, TRBV4-3, TRBV5-1, TRBV5-3, TRBV5-4, TRBV5-5, TRBV5-6, TRBV5-7, TRBV5-8, TRBV6-1, TRBV6-2, TRBV6-3, TRBV6-4, TRBV6-5, TRBV6-6, TRBV6-7, TRBV6-8, TRBV6-9, TRBV7-1, TRBV7-2, TRBV7-3, TRBV7-4, TRBV7-6, TRBV7-7, TRBV7-8, TRBV7-9, TRBV9, TRDC, TRDD1, TRDJ1, TRDN, TRDV1, TRDV2, TRDV3, TREH, TREM1, TREM2, TREML1, TREML2, TRGC1
TRGC2, TRGJ1, TRGV1, TRGV10, TRGV11, TRGV2, TRGV3, TRGV4, TRGV5, TRGV8, TRGV9, TRHR, TRIM72, TRIP10, TRPA1, TRPC1, TRPC3, TRPC4, TRPC5, TRPC6, TRPC7, TRPM1, TRPM2, TRPM3, TRPM4, TRPM5, TRPM6, TRPM7, TRPM8, TRPV1, TRPV2, TRPV3, TRPV4, TRPV5, TRPV6, TSC22D1, TSHR, TSPAN1, TSPAN10, TSPAN12, TSPAN14, TSPAN15, TSPAN17, TSPAN33, TSPAN4, TSPAN5, TSPAN8, TSPO2, TTC17, TTC7A
TTC7B, TTMP, TTYH1, TTYH2, TTYH3, TUB, TULP1, TULP3, TXK, TYRO3, TYROBP, UBE2B, UBE2D3, UBL3, UBQLN1, ULBP1, ULBP2, ULBP3, UMOD, UMODL1, UNC13A, UNC13B, UNC5A, UNC5B, UNC5C, UNC5D, UNC79, UNC80, UNC93A, UPK2, UPK3B, USH1G, USP12, USP14, USP6, USP8, UTS2R, VAMP2, VAMP5, VAMP8, VANGL1, VANGL2, VAPA, VCAM1, VCL, VDAC1, VEPH1, VEZT, VHL, VIM
VIPR1, VIPR2, VLDLR, VMP1, VN1R1, VN1R17P, VN1R2, VN1R3, VN1R4, VN1R5, VNN1, VNN2, VPS28, VSIR, VSTM4, VSTM5, VTCN1, VXN, WASF2, WASHC2A, WASHC2C, WDPCP, WDR54, WLS, WNK2, WWP1, WWTR1, XCR1, XG, XKR3, XKR4, XKR5, XKR6, XKR7, XKR8, XKR9, XKRX, XPNPEP2, XPR1, YAP1, YES1, YIPF3, YRDC, ZACN, ZAN, ZAP70, ZDHHC2, ZDHHC20, ZDHHC21, ZDHHC4
ZDHHC5, ZG16B, ZMYND10, ZMYND19, ZNRF3, ZP1, ZP2, ZP3, ZP4

Category: plasma membrane (part 2 of 2)